A KEGG ortholog group

Name of this ortholog: intracellular multiplication protein IcmQ
KEGG ortholog K12219
Symbol: icmQ
